glycine N-benzoyltransferase
Rhea reaction RHEA:18493

Enzyme classification: EC 2.3.1.71, glycine N-benzoyltransferase
Equation: benzoyl-CoA + glycine = N-benzoylglycine + CoA + H(+)
Left side:
- benzoyl-CoA [benzoyl-CoA(4−)]: CHEBI:57369; formula C28H36N7O17P3S, charge -4; SMILES CC(C)(COP(=O)([O-])OP(=O)([O-])OC[C@H]1O[C@@H](n2cnc3c(N)ncnc32)[C@H](O)[C@@H]1OP(=O)([O-])[O-])[C@@H](O)C(=O)NCCC(=O)NCCSC(=O)c1ccccc1
- glycine [glycine zwitterion]: CHEBI:57305; formula C2H5NO2, charge 0; SMILES [NH3+]CC(=O)[O-]
Right side:
- N-benzoylglycine [N-benzoylglycinate]: CHEBI:606565; formula C9H8NO3, charge -1; SMILES O=C([O-])CNC(=O)c1ccccc1
- CoA [coenzyme A(4−)]: CHEBI:57287; formula C21H32N7O16P3S, charge -4; SMILES CC(C)(COP(=O)([O-])OP(=O)([O-])OC[C@H]1O[C@@H](n2cnc3c(N)ncnc32)[C@H](O)[C@@H]1OP(=O)([O-])[O-])[C@@H](O)C(=O)NCCC(=O)NCCS
- H(+) [hydron]: CHEBI:15378; formula H, charge 1; SMILES [H+]
Reaction SMILES (left to right): CC(C)(COP(=O)([O-])OP(=O)([O-])OC[C@H]1O[C@@H](N2C=NC3=C2N=CN=C3N)[C@H](O)[C@@H]1OP(=O)([O-])[O-])[C@@H](O)C(=O)NCCC(=O)NCCSC(=O)C1=CC=CC=C1.[NH3+]CC(=O)[O-]>>O=C([O-])CNC(=O)C1=CC=CC=C1.CC(C)(COP(=O)([O-])OP(=O)([O-])OC[C@H]1O[C@@H](N2C=NC3=C2N=CN=C3N)[C@H](O)[C@@H]1OP(=O)([O-])[O-])[C@@H](O)C(=O)NCCC(=O)NCCS.[H+]
Status: approved, chemically balanced.
Gene Ontology function: GO:0047962 glycine N-benzoyltransferase activity
Cross-references: MetaCyc GLYCINE-N-BENZOYLTRANSFERASE-RXN; Reactome R-HSA-159566.3; KEGG R02452
Specific form of: an acyl-CoA + glycine = an N-acylglycine + CoA + H(+) (RHEA:19869)

Enzymes curated in Swiss-Prot (5 proteins, 5 organisms):
- Bos taurus (Bovine): GLYAT, Glycine N-acyltransferase (Q2KIR7; experimental; PMID:1445276, PMID:22071172, PMID:457678)
- Homo sapiens (Human): GLYAT, Glycine N-acyltransferase (Q6IB77; curator inference; PMID:22475485, PMID:7802672)
- Mus musculus (Mouse): Glyat, Glycine N-acyltransferase (Q91XE0; by similarity)
- Pongo abelii (Sumatran orangutan) (Pongo pygmaeus abelii): GLYAT, Glycine N-acyltransferase (Q5RFP0; by similarity)
- Rattus norvegicus (Rat): Glyat, Glycine N-acyltransferase (Q5PQT3; by similarity)

Literature: PMID:457678, PMID:6276655, PMID:22071172, PMID:7802672, PMID:10630424
